Il1b: innate immunity interactions
Curated in InnateDB. Organism: Mus musculus.

Atf3 interacts with Il1b (physical association; Il1b dna). chromatin immunoprecipitation assay, macrophage, ascites, PMID 24951825
Cleavage reaction involving CASP1 and Il1b (cleavage; CASP1 as enzyme, Il1b as enzyme target). protease assay, PMID 9121587
Cleavage reaction involving Casp1 and Il1b (cleavage reaction; Casp1 as enzyme, Il1b as enzyme target; Il1b dna). protease assay, PMID 18725521
Cleavage reaction involving Casp3 and Il1b (cleavage reaction; Casp3 as enzyme, Il1b as enzyme target; Il1b dna). protease assay, PMID 18725521
Cleavage reaction involving Casp8 and Il1b (cleavage reaction; Casp8 as enzyme, Il1b as enzyme target; Il1b dna). protease assay, PMID 18725521
Il1b physically interacts with Cebpb (physical interaction). chromatin immunoprecipitation assays, macrophage, ascites, PMID 17283046
Irf5 interacts with Il1b (physical association; Il1b dna). chromatin immunoprecipitation assay, macrophage, bone marrow, PMID 25565375
Jun interacts with Il1b (physical association; Il1b dna). chromatin immunoprecipitation assays, macrophage, PMID 19299558
Jun physically interacts with Il1b (physical interaction). chromatin immunoprecipitation assays, macrophage, ascites, PMID 17283046
Ncor1 interacts with Il1b (physical association; Il1b dna). chromatin immunoprecipitation assays, macrophage, PMID 19299558
Ncor2 interacts with Il1b (physical association; Il1b dna). chromatin immunoprecipitation assays, macrophage, PMID 19299558
Nrip1 interacts with Il1b (physical association; Il1b dna). chromatin immunoprecipitation assay, monocyte, ascites, PMID 22388040
Parp1 interacts with Il1b (physical association; Il1b dna). chromatin immunoprecipitation assay, microglial cell, brain, PMID 25161822
Rela interacts with Il1b (physical association; Il1b dna). chromatin immunoprecipitation assay, monocyte, ascites, PMID 22388040; chromatin immunoprecipitation assay, macrophage, bone marrow, PMID 23932714; chromatin immunoprecipitation assay, microglial cell, brain, PMID 25161822
Rela physically interacts with Il1b (physical interaction; Il1b dna). chromatin immunoprecipitation assays, macrophage, bone marrow, PMID 18566416
Senp3 interacts with Il1b (physical association; Il1b dna). chromatin immunoprecipitation assay, macrophage, bone marrow, PMID 21331046
Sfpi1 physically interacts with Il1b (physical interaction). chromatin immunoprecipitation assays, macrophage, ascites, PMID 17283046